MKT1 (SGD:S000005029)
Organism: Saccharomyces cerevisiae S288C
Type: Gene Ontology causal activity model

Annotated activities:
- MKT1 has DNA endonuclease activity [sequence similarity: PMID 15082763]
- MKT1 acts in DNA damage response [mutant phenotype: PMID 18617998]
Other statements:
- MKT1 (located in P-body) [direct assay: PMID 24970865]
- MKT1 (located in cytoplasm) [high throughput direct assay: PMID 14562095]
- MKT1 (located in cytoplasmic stress granule) [high throughput direct assay: PMID 26777405]
- MKT1 (located in nuclear periphery) [direct assay: PMID 25817432]